Reaction class: C1b-C4a:*-*:O1a+P1b-O4a+P1b
KEGG reaction class RC02372 (atom-type changes at the reaction centre, the different atoms and the matched atoms)

[Substrate-product pairs]
* Hydroxymethylphosphonate / Formylphosphonate

[Reactions]
* Hydroxymethylphosphonate <=> Formylphosphonate (R08865)

[Pathways]
* Phosphonate and phosphinate metabolism (rn00440)
* Biosynthesis of secondary metabolites (rn01110)

[Orthologs]
* D-3-phosphoglycerate dehydrogenase (K12906)
